# Prednisolone hemisuccinate (USP)
KEGG drug D02156
Also called: Prednisolone succinate (JP18)

## Properties
  Formula: C25H32O8
  Exact mass: 460.2097
  Mol weight: 460.52

## Efficacy
  Anti-inflammatory, Glucocorticoid receptor agonist

## Targets
  NR3C1 (GR)

## Pathways of the targets
  Neuroactive ligand-receptor interaction (hsa04080)

## Class
  Anti-inflammatory
  DG01955  Corticosteroid
  DG02068  Glucocorticoid

## Classification
  Anatomical Therapeutic Chemical (ATC) classification > A ALIMENTARY TRACT AND METABOLISM > A01 STOMATOLOGICAL PREPARATIONS > A01A STOMATOLOGICAL PREPARATIONS > A01AC Corticosteroids for local oral treatment > A01AC04 Prednisolone
  Anatomical Therapeutic Chemical (ATC) classification > A ALIMENTARY TRACT AND METABOLISM > A07 ANTIDIARRHEALS, INTESTINAL ANTIINFLAMMATORY/ANTIINFECTIVE AGENTS > A07E INTESTINAL ANTIINFLAMMATORY AGENTS > A07EA Corticosteroids acting locally > A07EA01 Prednisolone
  Anatomical Therapeutic Chemical (ATC) classification > C CARDIOVASCULAR SYSTEM > C05 VASOPROTECTIVES > C05A AGENTS FOR TREATMENT OF HEMORRHOIDS AND ANAL FISSURES FOR TOPICAL USE > C05AA Corticosteroids > C05AA04 Prednisolone
  Anatomical Therapeutic Chemical (ATC) classification > D DERMATOLOGICALS > D07 CORTICOSTEROIDS, DERMATOLOGICAL PREPARATIONS > D07A CORTICOSTEROIDS, PLAIN > D07AA Corticosteroids, weak (group I) > D07AA03 Prednisolone
  Anatomical Therapeutic Chemical (ATC) classification > D DERMATOLOGICALS > D07 CORTICOSTEROIDS, DERMATOLOGICAL PREPARATIONS > D07X CORTICOSTEROIDS, OTHER COMBINATIONS > D07XA Corticosteroids, weak, other combinations > D07XA02 Prednisolone
  Anatomical Therapeutic Chemical (ATC) classification > H SYSTEMIC HORMONAL PREPARATIONS, EXCL. SEX HORMONES AND INSULINS > H02 CORTICOSTEROIDS FOR SYSTEMIC USE > H02A CORTICOSTEROIDS FOR SYSTEMIC USE, PLAIN > H02AB Glucocorticoids > H02AB06 Prednisolone
  Anatomical Therapeutic Chemical (ATC) classification > R RESPIRATORY SYSTEM > R01 NASAL PREPARATIONS > R01A DECONGESTANTS AND OTHER NASAL PREPARATIONS FOR TOPICAL USE > R01AD Corticosteroids > R01AD02 Prednisolone
  Anatomical Therapeutic Chemical (ATC) classification > S SENSORY ORGANS > S01 OPHTHALMOLOGICALS > S01B ANTIINFLAMMATORY AGENTS > S01BA Corticosteroids, plain > S01BA04 Prednisolone
  Anatomical Therapeutic Chemical (ATC) classification > S SENSORY ORGANS > S01 OPHTHALMOLOGICALS > S01C ANTIINFLAMMATORY AGENTS AND ANTIINFECTIVES IN COMBINATION > S01CB Corticosteroids/antiinfectives/mydriatics in combination > S01CB02 Prednisolone
  Anatomical Therapeutic Chemical (ATC) classification > S SENSORY ORGANS > S02 OTOLOGICALS > S02B CORTICOSTEROIDS > S02BA Corticosteroids > S02BA03 Prednisolone
  Anatomical Therapeutic Chemical (ATC) classification > S SENSORY ORGANS > S03 OPHTHALMOLOGICAL AND OTOLOGICAL PREPARATIONS > S03B CORTICOSTEROIDS > S03BA Corticosteroids > S03BA02 Prednisolone
  Drug groups > Anti-inflammatory > DG01955  Corticosteroid > DG02068  Glucocorticoid > DG00093  Prednisolone
  Target-based classification of drugs > Nuclear receptors > Estrogen like receptors > 3-Ketosteroid receptor > NR3C1 (GR)
  Drugs listed in the Japanese Pharmacopoeia > Chemicals

## Comment
  ATC code: A01AC04 A07EA01 C05AA04 D07AA03 D07XA02 H02AB06 R01AD02 S01BA04 S01CB02 S02BA03 S03BA02
  Chemical structure group: DG00093
  Product (DG00093): D00472<JP/US> D00980<JP/US> D00981<JP/US> D01239<JP> D03301<JP>

## Cross-references
  CAS: 2920-86-7
  PubChem: 7849217
  ChEBI: 135745
  LigandBox: D02156
  NIKKAJI: J7.936G
